RHEA:72391: oxalate(in) + 2 hydrogencarbonate(out) = oxalate(out) + 2 hydrogencarbonate(in)

Left side:
- oxalate [oxalate(2−)] (inside): CHEBI:30623; formula C2O4, charge -2; SMILES O=C([O-])C(=O)[O-]
- 2 x hydrogencarbonate (outside): CHEBI:17544; formula CHO3, charge -1; SMILES O=C([O-])O
Right side:
- oxalate [oxalate(2−)] (outside): CHEBI:30623; formula C2O4, charge -2; SMILES O=C([O-])C(=O)[O-]
- 2 x hydrogencarbonate (inside): CHEBI:17544; formula CHO3, charge -1; SMILES O=C([O-])O
Reaction SMILES (left to right): O=C([O-])C(=O)[O-].O=C([O-])O.O=C([O-])O>>O=C([O-])C(=O)[O-].O=C([O-])O.O=C([O-])O
Status: approved, transport across a membrane, chemically balanced.

Enzymes curated in Swiss-Prot (3 proteins, 3 organisms):
- Mus musculus (Mouse): Slc26a1, Sulfate anion transporter 1 (P58735; experimental; PMID:27210743)
- Rattus norvegicus (Rat): Slc26a1, Sulfate anion transporter 1 (P45380; experimental; PMID:19369292)
- Homo sapiens (Human): SLC26A1, Sulfate anion transporter 1 (Q9H2B4; by similarity)

Literature: PMID:3384817, PMID:19369292
